Organism: Homo sapiens
Source: UniProt keyword, keyword

Members (47):
1. ADAMTS13, ANXA5, ANXA8, CPB2, ENPP4, F10, F11, F12, F13A1, F13B, F2, F2R, F2RL2, F2RL3, F3, F5, F7, F8, F9, FGA, FGB, FGG, GP1BA, GP1BB, GP5, GP6, GP9, HRG, KLKB1, KNG1, P2RY1, P2RY12, PLAU, PLG, PROC, PROCR, PROS1, PROZ, SERPINA1, SERPINA10, SERPINC1, SERPIND1, SERPING1, TFPI, TFPI2, THBD, VWF

Category: Hemostasis